Reaction: S-Adenosyl-L-methionine + 2-Octaprenyl-6-methoxy-1,4-benzoquinone <-> S-Adenosyl-L-homocysteine + 2-Octaprenyl-3-methyl-6-methoxy-1,4-benzoquinone (SABIO-RK)
Pathways: Ubiquinone and other terpenoid-quinone biosynthesis
KEGG Reaction: R04990